Riboflavin biosynthesis in Escherichia coli O6:K15:H31 (strain 536 / UPEC)

Class: Cofactor biosynthesis

Sub-pathway: 2-hydroxy-3-oxobutyl phosphate from D-ribulose 5-phosphate
Step 1 of 1: 3,4-dihydroxy-2-butanone 4-phosphate synthase, gene ribB (ECP_3136), UniProt Q0TD60, EC 4.1.99.12
  D-ribulose 5-phosphate = (2S)-2-hydroxy-3-oxobutyl phosphate + formate + H(+) [RHEA:18457]
  Cofactors: Mg(2+), Mn(2+)
  Evidence for the pathway: by sequence model

Sub-pathway: 5-amino-6-(D-ribitylamino)uracil from GTP
Step 1 of 4: GTP cyclohydrolase-2, gene ribA (ECP_1330), UniProt Q0TI88, EC 3.5.4.25
  GTP + 4 H2O = 2,5-diamino-6-hydroxy-4-(5-phosphoribosylamino)-pyrimidine + formate + 2 phosphate + 3 H(+) [RHEA:23704]
  Cofactors: Zn(2+)
  Evidence for the pathway: by sequence model

Sub-pathway: riboflavin from 2-hydroxy-3-oxobutyl phosphate and 5-amino-6-(D-ribitylamino)uracil
Step 1 of 2: 6,7-dimethyl-8-ribityllumazine synthase, gene ribH (ECP_0474), UniProt Q0TKM6, EC 2.5.1.78
  (2S)-2-hydroxy-3-oxobutyl phosphate + 5-amino-6-(D-ribitylamino)uracil = 6,7-dimethyl-8-(1-D-ribityl)lumazine + phosphate + 2 H2O + H(+) [RHEA:26152]
  Function: Catalyzes the formation of 6,7-dimethyl-8-ribityllumazine by condensation of 5-amino-6-(D-ribitylamino)uracil with 3,4-dihydroxy-2-butanone 4-phosphate. This is the penultimate step in the biosynthesis of riboflavin.
  Evidence for the pathway: by sequence model
